Reaction: Thiols + Ubiquitins = Ubiquitin-C-terminal-thioesters + H2O
Not balanced or not checked.
Compounds:
- Thiols (MNXM683597; seedM:cpd28262), HS*, charge 0, SMILES [*]S[H]
- Ubiquitins (MNXM722353; seedM:cpd28303)
- Ubiquitin-C-terminal-thioesters (MNXM722352; seedM:cpd28302)
- H2O (WATER; mnx:WATER), H2O, charge 0, SMILES [H]O[H]

The same reaction in each source database:
- ModelSEED: H2O + Ubiquitin-C-terminal-thioesters = Thiols + Ubiquitins

Names: ubiquitin-C-terminal-thiolester hydrolase; UBIQUITIN-THIOLESTERASE-RXN.c; isopeptidase; isopeptidase (misleading); isopeptidase T; isopeptidase T (misleading); ubiquitin C-terminal hydrolase; ubiquitin carboxy-terminal esterase; ubiquitin carboxy-terminal hydrolase; ubiquitin thiolesterase; ubiquitin-C-terminal-thioester hydrolase; UBIQUITIN-THIOLESTERASE-RXN.e; UBIQUITIN-THIOLESTERASE-RXN.n
EC numbers: 3.1.2.15 (Deleted entry)
Source identifiers: ModelSEED rxn18073, ModelSEED rxn38822, ModelSEED rxn38823
MetaNetX MNXR174429
